4-amino-4-deoxy-beta-L-arabinose-lipid A biosynthesis in Pseudomonas fluorescens (strain Pf0-1)

Class: Lipopolysaccharide metabolism

Member: Undecaprenyl phosphate-alpha-4-amino-4-deoxy-L-arabinose arabinosyl transferase 1, gene arnT1 (Pfl01_2835), UniProt Q3KCC9, EC 2.4.2.43
  4-amino-4-deoxy-alpha-L-arabinopyranosyl di-trans,octa-cis-undecaprenyl phosphate + lipid IVA = lipid IIA + di-trans,octa-cis-undecaprenyl phosphate.
  Location: Cell inner membrane; Multi-pass membrane protein
  Evidence for the pathway: by sequence model
Member: Undecaprenyl phosphate-alpha-4-amino-4-deoxy-L-arabinose arabinosyl transferase 2, gene arnT2 (Pfl01_2845), UniProt Q3KCB9, EC 2.4.2.43
  4-amino-4-deoxy-alpha-L-arabinopyranosyl di-trans,octa-cis-undecaprenyl phosphate + lipid IVA = lipid IIA + di-trans,octa-cis-undecaprenyl phosphate.
  Location: Cell inner membrane; Multi-pass membrane protein
  Evidence for the pathway: by sequence model
